Pathway: 2-deoxy-D-ribose 1-phosphate degradation
Organism: Buchnera aphidicola subsp. Acyrthosiphon pisum (strain 5A)

Class: Carbohydrate degradation

Sub-pathway: D-glyceraldehyde 3-phosphate and acetaldehyde from 2-deoxy-alpha-D-ribose 1-phosphate
Step 1 of 2: Phosphopentomutase, gene deoB (BUAP5A_535), UniProt B8D9W4, EC 5.4.2.7
  2-deoxy-alpha-D-ribose 1-phosphate = 2-deoxy-D-ribose 5-phosphate [RHEA:27658]
  alpha-D-ribose 1-phosphate = D-ribose 5-phosphate [RHEA:18793]
  Cofactors: Mn(2+)
  Location: Cytoplasm
  Function: Isomerase that catalyzes the conversion of deoxy-ribose 1-phosphate (dRib-1-P) and ribose 1-phosphate (Rib-1-P) to deoxy-ribose 5-phosphate (dRib-5-P) and ribose 5-phosphate (Rib-5-P), respectively.
  Evidence for the pathway: by sequence model
